Curated chemical-gene interactions, Comparative Toxicogenomics Database
Organism: Rattus norvegicus

Effects on cell and tissue processes:
- Aspirin inhibits the reaction [the compound results in increased vasoconstriction], in Arteries (PMID 2147865)
- [the compound co-treated with Lipopolysaccharides] results in increased vasoconstriction, in Lung (PMID 10598616)
- the compound results in increased vasoconstriction, in Arteries (PMID 2147865)
- Dexamethasone inhibits the reaction [[the compound co-treated with Lipopolysaccharides] results in increased vasoconstriction], in Lung (PMID 10598616)
- Indomethacin inhibits the reaction [the compound results in increased vasoconstriction], in Arteries (PMID 2147865)
- Meclofenamic Acid inhibits the reaction [the compound results in increased vasoconstriction], in Arteries (PMID 2147865)
- [SQ 29548 binds to and results in decreased activity of TBXA2R protein] inhibits the reaction [the compound results in increased vasoconstriction], in Arteries (PMID 2147865)
- [the compound co-treated with Lipopolysaccharides] results in increased vasodilation, in Lung (PMID 10598616)
- the compound results in increased vasodilation, in Lung (PMID 10598616)
- Enalapril affects the reaction [the compound results in increased vasodilation], in Blood Vessels, Mesenteric Arteries, Arterioles (PMID 17161436)
- Losartan affects the reaction [the compound results in increased vasodilation], in Blood Vessels, Mesenteric Arteries, Arterioles (PMID 17161436)

Compound: Bradykinin (MeSH D001920)
